GCK (Homo sapiens): relations recorded in KEGG
These relations were computed from reaction records, so a cited paper may support only one of the underlying steps.

GCK catalyses a step that follows the step catalysed by ENTPD2; ENTPD3.
GCK catalyses a step that precedes the step catalysed by CARNS1.